A lipid-related gene of Rattus norvegicus (LIPID MAPS Proteome Database).

EC Number: 3.4.21.112
Summary: widely expressed Ca2+-dependent serine proteinase for cleavage of pro-brain-derived neurotrophic factor [RGD, Feb 2006]
Catalytic Activity: Processes precursors containing basic and hydrophobic/aliphatic residues at P4 and P2, respectively, with a relatively relaxed acceptance of amino acids at P1 and P3.
Cofactor: Name=Ca(2+); Xref=ChEBI:CHEBI:29108; Evidence= ;
Enzyme Regulation: Inhibited by divalent copper and zinc ions, but not by nickel or cobalt. Inhibited by its prosegment, but not smaller fragments thereof (By similarity)
Function: Serine protease that catalyzes the first step in the proteolytic activation of the sterol regulatory element-binding proteins (SREBPs). Other known substrates are BDNF, GNPTAB and ATF6. Cleaves after hydrophobic or small residues, provided that Arg or Lys is in position P4. Cleaves known substrates after Arg- Ser-Val-Leu (SERBP-2), Arg-His-Leu-Leu (ATF6), Arg-Gly-Leu-Thr (BDNF) and its own propeptide after Arg-Arg-Leu-Leu. Mediates the protein cleavage of GNPTAB into subunit alpha and beta, thereby participating in biogenesis of lysosomes (By similarity)
Ptm: The 148 kDa zymogen is processed progressively into two membrane-bound 120 and 106 kDa forms in the endoplasmic reticulum, and late into a secreted 98 kDa form. The propeptide is autocatalytically removed through an intramolecular cleavage after Leu-186. Further cleavage generates 14, 10, and 8 kDa intermediates (By similarity)
Similarity: Belongs to the peptidase S8 family
Similarity: Contains 1 peptidase S8 domain
Subcellular Location: Endoplasmic reticulum membrane {ECO:0000250}; Single-pass type I membrane protein . Golgi apparatus membrane ; Single-pass type I membrane protein . Note=May sort to other organelles, including lysosomal and/or endosomal compartments
Tissue Specificity: Widely expressed. In adult rat, highly expressed in anterior pituitary, thyroid and adrenal glands and in liver. In 2-day old rat, detected in developing skin, striated muscles, cardiac muscles, bones, teeth and internal organs. Highly expressed in retina, cerebellum, pituitary, submaxillary, thyroid and adrenal glands, molars, thymus, kidney and intestine.
KEGG pathways: Protein processing in endoplasmic reticulum
GO function: serine-type endopeptidase activity (IDA)
GO process: cholesterol metabolic process (IEA); lipid metabolic process (IBA); lysosome organization (ISS); proteolysis (ISS)
GO component: endoplasmic reticulum (IEA); Golgi apparatus (IDA); integral component of membrane (IEA)
Domains: Peptidase S8, subtilisin, His-active site; Peptidase S8, subtilisin, Ser-active site; Peptidase S8, subtilisin-related; Peptidase S8/S53 domain

Name of this entry: Mbtps1, membrane-bound transcription factor peptidase, site 1 (Rattus norvegicus).